ZER1 (zer-1 homolog (C. elegans))
Signalling relations curated in SPIKE. Organism: Homo sapiens.

- Interacts with: CUL2 (IP) [PMID 17304241]